Reaction: Excited protochlorophyllide (MNXM1093824) + NADPH (MNXM738702) = NADP(+) (MNXM5) + Chlorophyllide a (MNXM735405)
Not balanced or not checked.
Compounds:
- Excited protochlorophyllide (MNXM1093824; biggM:pchlld_exc)
- NADPH (MNXM738702; chebi:57783), C21H26N7O17P3, charge -4, SMILES NC(=O)C1=CN([C@@H]2O[C@H](COP(=O)([O-])OP(=O)([O-])OC[C@H]3O[C@@H](N4C=NC5=C4N=CN=C5N)[C@H](OP(=O)([O-])[O-])[C@@H]3O)[C@@H](O)[C@H]2O)C=CC1
- NADP(+) (MNXM5; chebi:58349), C21H25N7O17P3, charge -3, SMILES NC(=O)C1=CC=C[N+]([C@@H]2O[C@H](COP(=O)([O-])OP(=O)([O-])OC[C@H]3O[C@@H](N4C=NC5=C4N=CN=C5N)[C@H](OP(=O)([O-])[O-])[C@@H]3O)[C@@H](O)[C@H]2O)=C1
- Chlorophyllide a (MNXM735405; biggM:chlld)

The same reaction in each source database:
- BiGG: Nicotinamide adenine dinucleotide phosphate + Chlorophyllide a = H+ + Nicotinamide adenine dinucleotide phosphate - reduced + Excited protochlorophyllide

Names: Light dependent protochlorophyllide oxidoreductase

Source identifiers: BiGG LPOR
MetaNetX MNXR159444
